Mapk8ip3: innate immunity interactions
Curated in InnateDB. Organism: Mus musculus.

- Mapk8 physically interacts with Mapk8ip3 (physical interaction). affinity chromatography technology, PMID 11024282; enzymatic study, PMID 15767678
- Mapk8ip3 interacts with Klc1 (physical association). affinity chromatography technology, PMID 15767678; anti tag coimmunoprecipitation, epithelial cell, embryonic kidney cell line, PMID 12893827
- Mapk8ip3 physically interacts with Mapk10 (physical interaction). affinity chromatography technology, PMID 11024282; coimmunoprecipitation, stem cell, embryonic stem cell, PMID 12968026; unspecified method, PMID 10523642
- Mapk8ip3 physically interacts with Mapk9 (physical interaction). affinity chromatography technology, PMID 11024282
- Mapk8ip3 physically interacts with Tlr2 (physical interaction). anti tag coimmunoprecipitation, kidney cell line, PMID 12941697
- Mapk8ip3 physically interacts with Tlr4 (physical interaction). anti tag coimmunoprecipitation, kidney cell line, PMID 12941697; coimmunoprecipitation, macrophage, ascites, PMID 12941697; two hybrid, PMID 12941697
- ZNF239 interacts with Mapk8ip3 (physical association). anti tag coimmunoprecipitation, epithelial cell, embryonic kidney cell line, PMID 19490114